MNXR167772: reaction in the MetaNetX namespace

Reaction: NADH (MNXM10) + 3-oxohexadecanedioyl-CoA (MNXM145742) + H(+) (MNXM1) = (3R)-hydroxyhexadecanedioyl-CoA (MNXM36526) + NAD(+) (MNXM8)
Mass and charge balanced.

The same reaction in each source database:
- Rhea 40263: (3R)-hydroxyhexadecanedioyl-CoA + NAD(+) = 3-oxohexadecanedioyl-CoA + NADH + H(+)
